Tbp: innate immunity interactions
Curated in InnateDB. Organism: Mus musculus.

Dnajb9 interacts with Tbp (physical association; Dnajb9 dna). chromatin immunoprecipitation assay, macrophage, ascites, PMID 20660350
Egr1 interacts with Tbp (physical association). chromatin immunoprecipitation assay, stem cell, embryo, PMID 15749018
Foxp3 interacts with Tbp (physical association). chromatin immunoprecipitation assay, T cell, PMID 21131965
Tbp interacts with Cxcl11 (physical association; Cxcl11 dna). chromatin immunoprecipitation assays, macrophage, bone marrow, PMID 19629181
Tbp interacts with Ifnb1 (physical association; Ifnb1 dna). chromatin immunoprecipitation assay, macrophage, ascites, PMID 20660350
Tbp interacts with Ifng (physical association; Ifng dna). chromatin immunoprecipitation assays, T cell, spleen, PMID 17583733
Tbp physically interacts with Cebpg (physical interaction). chromatin immunoprecipitation assays, epithelial cell, mammary epithelium, PMID 17471507